Relations of Homo sapiens OR6Y1 in Comparative Toxicogenomics Database, through Pathway Commons
Pathway Commons computed the links between genes from records about chemicals. Many just mean that two genes share a chemical or a treatment in the cited papers.

OR6Y1 is affected by CGP 52608 [PMID 28238834]; benzo[a]pyrene [PMID 27901495]; cadmium atom [PMID 35301059]; disodium selenite [PMID 18175754]; folic acid [PMID 21867686].
OR6Y1 is in a complex with RORA.